2,4,6-trichlorophenol
Homo sapiens, Comparative Toxicogenomics Database, MeSH C024564

2,4,6-trichlorophenol results in decreased expression of mRNA:
- CYP11A1, CYP19A1, HSD17B4, HSD3B1, STAR (PMID 21296122)

2,4,6-trichlorophenol results in decreased activity of protein:
- SULT1A1, SULT1A3, SULT1B1, SULT1E1 (PMID 39855580)

2,4,6-trichlorophenol results in increased expression of mRNA:
- METTL3 (PMID 38157273)

2,4,6-trichlorophenol binds to protein:
- PPARG (PMID 25314719)

Interactions in context:
- 2,4,6-trichlorophenol inhibits the reaction [Alitretinoin binds to and results in increased activity of RXRB protein] (PMID 27565853)
- 2,4,6-trichlorophenol inhibits the reaction [Triiodothyronine binds to THRB protein] (PMID 29409039)

Effects on cell and tissue processes:
- 2,4,6-trichlorophenol results in increased mRNA methylation, in Macrophages, Peritoneal, Cells, Cultured (PMID 38157273)
